Action network of predicted targets of miRNAs overexpressed in GML mice stomachs
Deregulation of MicroRNAs in Gastric Lymphomagenesis Induced in the d3Tx Mouse Model of Helicobacter pylori Infection. Pauline Floch, et al. Front Cell Infect Microbiol. 2017;7:185. PMC5432547, F4

Potential action network of predicted targets of miRNAs overexpressed in GML mice stomachs. The five overexpressed miRNAs (in yellow) inhibit the expression of various targets such as TP53INP1. Activation of a signaling pathway is represented by blue arrows and inhibition by red arrows. Validated targets are in yellow and non-validated targets in gray.

Automatic matches of the figure's words to Homo sapiens gene names (unchecked): PTEN, JAK2, TP53INP1, EGR2
